Reaction: 1-9-octadecenoyl-2-tetradecanoyl-sn-glycerol-3-phosphate (MNXM1093553) + CoA (MNXM727276) = tetradecanoyl-CoA (MNXM1104283) + 1-octadec-9-enoyl-sn-glycerol 3-phosphate (MNXM145555)
Not balanced or not checked.
Compounds:
- 1-9-octadecenoyl-2-tetradecanoyl-sn-glycerol-3-phosphate (MNXM1093553; biggM:pa1819Z140)
- CoA (MNXM727276; chebi:57287), C21H32N7O16P3S, charge -4, SMILES CC(C)(COP(=O)([O-])OP(=O)([O-])OC[C@H]1O[C@@H](N2C=NC3=C2N=CN=C3N)[C@H](O)[C@@H]1OP(=O)([O-])[O-])[C@@H](O)C(=O)NCCC(=O)NCCS
- tetradecanoyl-CoA (MNXM1104283; chebi:57385), C35H58N7O17P3S, charge -4, SMILES CCCCCCCCCCCCCC(=O)SCCNC(=O)CCNC(=O)[C@H](O)C(C)(C)COP(=O)([O-])OP(=O)([O-])OC[C@H]1O[C@@H](N2C=NC3=C2N=CN=C3N)[C@H](O)[C@@H]1OP(=O)([O-])[O-]
- 1-octadec-9-enoyl-sn-glycerol 3-phosphate (MNXM145555; biggM:1odec9eg3p)

The same reaction in each source database:
- BiGG: Coenzyme A + 1-9-octadecenoyl-2-tetradecanoyl-sn-glycerol-3-phosphate = Tetradecanoyl-CoA (n-C14:0CoA) + 1-octadec-9-enoyl-sn-glycerol 3-phosphate

Names: 1-9-Octadecenoyl-sn-glycerol-3-phosphate O-acyltransferase (C14:0) (CoA Substrate)

Source identifiers: BiGG AGPATCOA_OLE_MYRS_c
MetaNetX MNXR154490
